Reaction: iodide [side 1] = iodide [side 2]
Mass and charge balanced. Transport between compartments.
Compounds:
- iodide (MNXM1371248; chebi:16382), I, charge -1, SMILES [I-]

The same reaction in each source database:
- BiGG: I c [model boundary] = I c [extracellular]
- BiGG: I c [cytosol] = I c [extracellular]
- Rhea: iodide(out) = iodide(in)
- VMH: iodide [cytosol] => iodide [endoplasmic reticulum]
- VMH: iodide [extracellular] => iodide [cytosol]

Names: Iodide exchange; Iodide uniport

Source identifiers: BiGG EX_i_e, BiGG It, Rhea 66324, VMH HMR_6990, VMH It
MetaNetX MNXR124437
